Curated chemical-gene interactions, Comparative Toxicogenomics Database
Organism: Oryctolagus cuniculus

The compound results in decreased expression of protein:
- GSK3B, LEP (PMID 20157255)
- IGF1 (PMID 18775495)

The compound results in increased expression of protein:
- APP, BACE1 (PMID 20157255)

The compound results in increased expression of protein alternative form:
- APP (PMID 18775495)

The compound results in decreased expression of mRNA:
- LEP (PMID 20157255)

The compound results in increased expression of protein modified form:
- MAPT (PMID 20157255)

The compound results in increased phosphorylation of protein:
- MAPT (PMID 20157255)

Interactions in context:
- LEP protein inhibits the reaction [the compound results in increased expression of APP protein] (PMID 20157255)
- LEP protein inhibits the reaction [the compound results in increased expression of MAPT protein modified form] (PMID 20157255)
- LEP protein inhibits the reaction [the compound results in increased phosphorylation of MAPT protein] (PMID 20157255)

Compound: 27-hydroxycholesterol (MeSH C076996)
